One subsystem of Recon3D, a genome-scale metabolic model of Homo sapiens, version 3.01: 5 reactions and 2 genes.

- H+ + Uridine-5'-Diphosphate-Glucuronate → CO2 + Uridine-5'-Diphosphate-Alpha-D-Xylose in the Golgi apparatus. UDP-D-Glucuronate Decarboxylase, Golgi Apparatus (EC 4.1.1.35), encoded by UXS1. PMID 11877387, 4293108, 8496172.
- H+ + D-Glucose 1-Phosphate + Deoxythymidine-5'-Triphosphate → Diphosphate + Deoxythymidine-5'Diphosphate-Glucose in the cytosol. Glucose-1-Phosphate Thymidylyltransferase (EC 2.7.7.24), no gene assigned.
- Deoxythymidine-5'Diphosphate-Glucose → H2O + Deoxythymidine-5'Diphosphate-4-Dehydro-6-Deoxy-Alpha-D-Glucose in the cytosol. DTDPglucose 4, 6-Dehydratase (EC 4.2.1.46), encoded by TGDS. PMID 12477932.
- Deoxythymidine-5'Diphosphate-4-Dehydro-6-Deoxy-Alpha-D-Glucose → Dtdp-4-Dehydro-6-Deoxy-L-Mannose in the cytosol. DTDP-4-Dehydrorhamnose 3, 5-Epimerase (EC 5.1.3.13), no gene assigned. PMID 9893952.
- H+ + NADPH + Dtdp-4-Dehydro-6-Deoxy-L-Mannose → NADP+ + Dtdp-L-Rhamnose in the cytosol. DTDP-4-Dehydrorhamnose Reductase (EC 1.1.1.133), no gene assigned. PMID 9893952.

Subsystem: Nucleotide sugar metabolism